Curated chemical-gene interactions, Comparative Toxicogenomics Database
Organism: Mus musculus

The compound results in increased expression of protein:
- Fos (PMID 15528393)

The compound results in increased secretion of protein:
- Mpo (PMID 21633126)

The compound results in increased oxidation of protein:
- Stat6 (PMID 26699812)

Interactions in context:
- [Gold co-treated with the compound] results in decreased expression of ACNAT2 mRNA (PMID 19695318)
- [Gold co-treated with the compound] results in decreased expression of ACOX1 mRNA (PMID 19695318)
- [Gold co-treated with the compound] results in decreased expression of ADIPOR2 mRNA (PMID 19695318)
- [Gold co-treated with the compound] results in increased expression of ADRA1B mRNA (PMID 19695318)
- [Gold co-treated with the compound] results in increased expression of ADRB2 mRNA (PMID 19695318)
- [Gold co-treated with the compound] results in increased expression of AKAP13 mRNA (PMID 19695318)
- [Gold co-treated with the compound] results in decreased expression of APOA4 mRNA (PMID 19695318)
- [Gold co-treated with the compound] results in decreased expression of ARSG mRNA (PMID 19695318)
- [Gold co-treated with the compound] results in decreased expression of ATP2B1 mRNA (PMID 19695318)
- [Nanotubes, Carbon co-treated with the compound] results in increased expression of ATP5F1B protein (PMID 28807745)
- [Gold co-treated with the compound] results in decreased expression of BACE1 mRNA (PMID 19695318)
- [Gold co-treated with the compound] results in increased expression of BAIAP2 mRNA (PMID 19695318)
- [Gold co-treated with the compound] results in decreased expression of BMAL1 mRNA (PMID 19695318)
- [Nanotubes, Carbon co-treated with the compound] results in decreased expression of CALR protein (PMID 28807745)
- [Gold co-treated with the compound] results in decreased expression of CDA mRNA (PMID 19695318)
- [Gold co-treated with the compound] results in increased expression of CDK7 mRNA (PMID 19695318)
- [Gold co-treated with the compound] results in increased expression of COL1A2 mRNA (PMID 19695318)
- [Gold co-treated with the compound] results in increased expression of COL3A1 mRNA (PMID 19695318)
- [Gold co-treated with the compound] results in decreased expression of CTCF mRNA (PMID 19695318)
- [Gold co-treated with the compound] results in decreased expression of CUX1 mRNA (PMID 19695318)
- [Gold co-treated with the compound] results in increased expression of CXCL1 mRNA (PMID 19695318)
- [Gold co-treated with the compound] results in increased expression of CXCL2 mRNA (PMID 19695318)
- [Gold co-treated with the compound] results in increased expression of CYTH1 mRNA (PMID 19695318)
- [Gold co-treated with the compound] results in decreased expression of DDC mRNA (PMID 19695318)
- [Gold co-treated with the compound] results in increased expression of DDIT4 mRNA (PMID 19695318)
- [Gold co-treated with the compound] results in decreased expression of DHCR24 mRNA (PMID 19695318)
- [Gold co-treated with the compound] results in increased expression of DUSP1 mRNA (PMID 19695318)
- [Gold co-treated with the compound] results in decreased expression of EID1 mRNA (PMID 19695318)
- [Gold co-treated with the compound] results in increased expression of EPHA1 mRNA (PMID 19695318)
- [Nanotubes, Carbon co-treated with the compound] results in increased expression of ETFA protein (PMID 28807745)
- [Gold co-treated with the compound] results in decreased expression of EVI5 mRNA (PMID 19695318)
- [Gold co-treated with the compound] results in increased expression of FGF1 mRNA (PMID 19695318)
- Losartan inhibits the reaction [the compound results in increased expression of FOS protein] (PMID 15528393)
- [Gold co-treated with the compound] results in decreased expression of FZD4 mRNA (PMID 19695318)
- [Gold co-treated with the compound] results in decreased expression of GANC mRNA (PMID 19695318)
- [Gold co-treated with the compound] results in decreased expression of GMPS mRNA (PMID 19695318)
- [Nanotubes, Carbon co-treated with the compound] results in increased expression of GNMT protein (PMID 28807745)
- [Gold co-treated with the compound] results in increased expression of GPR182 mRNA (PMID 19695318)
- [Gold co-treated with the compound] results in decreased expression of HSP90AB1 mRNA (PMID 19695318)
- [Gold co-treated with the compound] results in decreased expression of HSPA4 mRNA (PMID 19695318)
- [Gold co-treated with the compound] results in increased expression of HSPA9 mRNA (PMID 19695318)
- [Gold co-treated with the compound] results in decreased expression of HSPB1 mRNA (PMID 19695318)
- [Gold co-treated with the compound] results in increased expression of HYOU1 mRNA (PMID 19695318)
- [Gold co-treated with the compound] results in increased expression of IL1B mRNA (PMID 19695318)
- [Gold co-treated with the compound] results in increased expression of IL6 mRNA (PMID 19695318)
- [Gold co-treated with the compound] results in increased expression of IL6RA mRNA (PMID 19695318)
- [Nanotubes, Carbon co-treated with the compound] results in increased expression of INMT protein (PMID 28807745)
- [Gold co-treated with the compound] results in decreased expression of IQGAP2 mRNA (PMID 19695318)
- [Gold co-treated with the compound] results in decreased expression of LMAN1 mRNA (PMID 19695318)
- [Gold co-treated with the compound] results in decreased expression of LPGAT1 mRNA (PMID 19695318)
- [Gold co-treated with the compound] results in decreased expression of MECR mRNA (PMID 19695318)
- [Gold co-treated with the compound] results in decreased expression of MTHFR mRNA (PMID 19695318)
- [Gold co-treated with the compound] results in decreased expression of MYCL mRNA (PMID 19695318)
- [Gold co-treated with the compound] results in decreased expression of NCEH1 mRNA (PMID 19695318)
- [Gold co-treated with the compound] results in increased expression of NFKBID mRNA (PMID 19695318)
- [Gold co-treated with the compound] results in increased expression of NFKBIZ mRNA (PMID 19695318)
- [Gold co-treated with the compound] results in decreased expression of NIPBL mRNA (PMID 19695318)
- [Gold co-treated with the compound] results in increased expression of NR4A1 mRNA (PMID 19695318)
- [Gold co-treated with the compound] results in increased expression of PDE4B mRNA (PMID 19695318)
- [Gold co-treated with the compound] results in decreased expression of PER3 mRNA (PMID 19695318)
- [Gold co-treated with the compound] results in increased expression of PIK3R1 mRNA (PMID 19695318)
- [Gold co-treated with the compound] results in increased expression of PLA2G6 mRNA (PMID 19695318)
- [Gold co-treated with the compound] results in increased expression of PMAIP1 mRNA (PMID 19695318)
- [Gold co-treated with the compound] results in decreased expression of PPP2R5E mRNA (PMID 19695318)
- [Gold co-treated with the compound] results in increased expression of PRRC2A mRNA (PMID 19695318)
- [Gold co-treated with the compound] results in decreased expression of RAD51B mRNA (PMID 19695318)
- [Gold co-treated with the compound] results in decreased expression of RB1CC1 mRNA (PMID 19695318)
- [Nanotubes, Carbon co-treated with the compound] results in increased expression of RGN protein (PMID 28807745)
- [Gold co-treated with the compound] results in decreased expression of RHOU mRNA (PMID 19695318)
- [Gold co-treated with the compound] results in increased expression of RTN4 mRNA (PMID 19695318)
- [Gold co-treated with the compound] results in increased expression of SCP2 mRNA (PMID 19695318)
- [Nanotubes, Carbon co-treated with the compound] results in decreased expression of SELENBP1 protein (PMID 28807745)
- [Gold co-treated with the compound] results in decreased expression of SMC4 mRNA (PMID 19695318)
- [Gold co-treated with the compound] results in decreased expression of SMC6 mRNA (PMID 19695318)
- [Gold co-treated with the compound] results in decreased expression of SOD1 mRNA (PMID 19695318)
- Asbestos, Serpentine promotes the reaction [the compound results in increased oxidation of STAT6 protein] (PMID 26699812)
- Dithiothreitol inhibits the reaction [Asbestos, Serpentine promotes the reaction [the compound results in increased oxidation of STAT6 protein]] (PMID 26699812)
- Dithiothreitol inhibits the reaction [the compound results in increased oxidation of STAT6 protein] (PMID 26699812)
- [Gold co-treated with the compound] results in decreased expression of TMED10 mRNA (PMID 19695318)
- [Gold co-treated with the compound] results in increased expression of TNFAIP3 mRNA (PMID 19695318)
- [Gold co-treated with the compound] results in increased expression of UGT2B38 mRNA (PMID 19695318)
- [Gold co-treated with the compound] results in increased expression of UPP2 mRNA (PMID 19695318)
- [Gold co-treated with the compound] results in increased expression of WEE1 mRNA (PMID 19695318)
- [Gold co-treated with the compound] results in increased expression of YWHAG mRNA (PMID 19695318)

Effects on cell and tissue processes:
- [CAT protein binds to the compound] inhibits the reaction [CAT gene mutant form promotes the reaction [Ethanol results in decreased anterior neuropore closure]], in Embryo, Mammalian, Neural Tube (PMID 26074427)
- [CAT protein binds to the compound] inhibits the reaction [CAT gene mutant form promotes the reaction [Ethanol results in decreased embryonic body morphogenesis]], in Embryo, Mammalian, Torso (PMID 26074427)
- [CAT protein binds to the compound] inhibits the reaction [CAT gene mutant form promotes the reaction [Ethanol results in decreased head morphogenesis]], in Embryo, Mammalian, Head (PMID 26074427)
- [the compound co-treated with zinc chloride] results in increased positive regulation of protein homooligomerization, in Cell-Free System (PMID 29298433)
- the compound affects regulation of mitochondrial membrane potential, in Brain, Cell Line, Tumor (PMID 20620236)
- [CAT protein binds to the compound] inhibits the reaction [CAT gene mutant form promotes the reaction [Ethanol results in decreased somite development]], in Embryo, Mammalian, Somites (PMID 26074427)

Compound: Polyethylene Glycols (MeSH D011092)
